CRYBA4 (crystallin, beta A4)
Signalling relations curated in SPIKE. Organism: Homo sapiens.

Interacts with: CRYBB2 (Y2H) [PMID 17662718]; CRYBB1 (Y2H) [PMID 17662718]